Possible Homo sapiens genes, matched automatically to the figure's text: AHR, SRC, AIP, ARNT, AHRR, CYP1B1

Caption: The AHR signaling pathway. In the classical pathway, an inactive form of the AHR is cytoplasmic and complexed with HSP90, AIP and SRC. Upon ligand binding, the AHR complex translocates to the nucleus, where the AHR forms a complex with ARNT and binds to XRE, inducing AHR-target gene expression. The AHR can also induce transcription of genes involved in inflammation, immune response and/or development. AHRR competes with the AHR for binding with ARNT and forms the inactive heterodimer AHRR-ARNT. The dissociation of the AHR transcriptional complex leads to translocation of the AHR to the cytoplasm, where it is degraded via the proteasomal pathway. AHR: aryl hydrocarbon receptor; AHRR: AHR repressor; ARNT: AHR nuclear translocator; AIP: AHR-interacting protein; Ub: ubiquitin; and XRE: xenobiotic response element.
Paper: The Aryl Hydrocarbon Receptor: A Mediator and Potential Therapeutic Target for Ocular and Non-Ocular Neurodegenerative Diseases. Mayur Choudhary, et al. Int J Mol Sci. 2020 Sep;21(18):6777. PMC7555571, F1
Pathway figure: AHR signaling pathway
